EC 6.3.4.21: nicotinate phosphoribosyltransferase (BRENDA) (part 2 of 2)
Reaction: nicotinate + 5-phospho-alpha-D-ribose 1-diphosphate + ATP + H2O = beta-nicotinate D-ribonucleotide + diphosphate + ADP + phosphate

Hara, N.; Yamada, K.; Shibata, T.; Osago, H.; Hashimoto, T.; Tsuchiya, M. Elevation of cellular NAD levels by nicotinic acid and involvement of nicotinic acid phosphoribosyltransferase in human cells (2007), J. Biol. Chem., 282, 24574-24582.
Organisms: Homo sapiens, Mus musculus, Mus musculus BALB/c, Rattus norvegicus
Protein: NAPRT (Q6XQN6) [Homo sapiens]; Naprt (Q8CC86) (Naprt (Q8CC86): BALB/c) [Mus musculus]; Naprt (Q8CC86) (BALB/c) [Mus musculus BALB/c]; Naprt (Q6XQN1) (female Wistar rats) [Rattus norvegicus]
Natural substrates and products: nicotinate + 5-phospho-alpha-D-ribose 1-diphosphate + ATP + H2O -> beta-nicotinate D-ribonucleotide + diphosphate + ADP + phosphate [Mus musculus]; nicotinate + 5-phospho-alpha-D-ribose 1-diphosphate + ATP + H2O <=> beta-nicotinate D-ribonucleotide + diphosphate + ADP + phosphate [Homo sapiens, Rattus norvegicus, Mus musculus, Mus musculus BALB/c]; nicotinate + 5-phospho-alpha-D-ribose 1-diphosphate + ATP + H2O -> beta-nicotinate D-ribonucleotide + diphosphate + ADP + phosphate (NAPRT is essential for nicotinic acid to increase cellular NAD levels and thus to prevent oxidative stress of the cells) [Homo sapiens]
Substrates and products: nicotinamide is not substrate [Homo sapiens]; quinolinic acid is not substrate [Homo sapiens]; nicotinate + 5-phospho-alpha-D-ribose 1-diphosphate + ATP + H2O <=> beta-nicotinate D-ribonucleotide + diphosphate + ADP + phosphate (+ whole cell lysates, pH 7.5, 37°C, 10 mM MgCl2, 2.5 mM dithiothreitol, 1 mM ATP, 25 microgram bovine serum albumin, with or without NAD+; product: termination by boiling for 60 seconds, analysis by thin layer chromatography (radiolabeled nicotinic acid) or ESI-MS, no NaMN detectable in Hep-G2 cells) [Homo sapiens]
Metals and ions: Mg2+ (omission of Mg2+ from the reaction mixture results in a complete loss of activity) [Homo sapiens]; Mg2+ (omission leads to complete loss of NaMN synthesis activity) [Homo sapiens]
Inhibitors (-): not inhibited by up to 1 mM NAD+, lack of feedback inhibition by NAD+ [Homo sapiens]
KM: 0.00022 mM for 5-phospho-alpha-D-ribose 1-diphosphate (+/-0.07 microM, in presence of 1 mM NAD+, 20 ng enzyme, 40 microM nicotinamide, 0.14-1 microM PRPP, 15 min, 37°C, TLC-based quantification) [Homo sapiens]; 0.00025 mM for 5-phospho-alpha-D-ribose 1-diphosphate (+/-0.06 microM, 20 ng enzyme, 40 microM nicotinamide, 0.14-1 microM PRPP, 15 min, 37°C, TLC-based quantification) [Homo sapiens]; 0.0127 mM for nicotinic acid (+/-3.6 microM, in presence of 1 mM NAD+, 80 ng enzyme, 10-70 microM nicotinamide, 0.3 mM PRPP, 30 min, 37°C, TLC-based quantification) [Homo sapiens]; 0.0155 mM for nicotinic acid (+/-3.4 microM, 80 ng enzyme, 10-70 microM nicotinamide, 0.3 mM PRPP, 30 min, 37°C, TLC-based quantification) [Homo sapiens]
Specific activity: 0.0169 µmol/min/mg (+/-0.006 micromol/min/mg, with respect to nicotinic acid, in presence of 1 mM NAD+, 80 ng enzyme, 10-70 microM nicotinamide, 0.3 mM PRPP, 30 min, 37°C, TLC-based quantification) [Homo sapiens]; 0.0186 µmol/min/mg (+/-0.006 micromol/min/mg, with respect to nicotinic acid, 80 ng enzyme, 10-70 microM nicotinamide, 0.3 mM PRPP, 30 min, 37°C, TLC-based quantification) [Homo sapiens]; 0.0226 µmol/min/mg (+/-0.0016 micromol/min/mg, with respect to 5-phospho-alpha-D-ribose 1-diphosphate, in presence of 1 mM NAD+, 20 ng enzyme, 40 microM nicotinamide, 0.14-1 microM PRPP, 15 min, 37°C, TLC-based quantification) [Homo sapiens]; 0.0236 µmol/min/mg (+/-0.0015 micromol/min/mg, with respect to 5-phospho-alpha-D-ribose 1-diphosphate, 20 ng enzyme, 40 microM nicotinamide, 0.14-1 microM PRPP, 15 min, 37°C, TLC-based quantification) [Homo sapiens]
Localisation: cytosol [Homo sapiens]; cytosol (subcellular fractionation, revealed by Western blot and activity measurements) [Rattus norvegicus]; cytosol (when overexpressed in Hep-G2 cells and detected by mouse polyclonal anti-human NAPRT antibody) [Homo sapiens]
Source tissue: heart [Mus musculus]; heart (1.9 kb mRNA detected by Northern blot analysis, moderate expression) [Mus musculus]; heart (significant endogenous activity) [Rattus norvegicus]; HEK-293 cell (exogenously added nicotinic acid (1-10 microM) leads to increase in basal total NAD++ level (revealed by ESI-MS) in a dose-dependent manner and to NaAD+ accumulation which are reduced by siRNA-based knock-down of endogenous NAPRT, knock-down does not affect basal NAD++ levels (503 +/-104 microM) in absence of exogenous nicotinic acid, exogenously added nicotinic acid decreases oxidative cytotoxicity (by 30-50 microM hydrogen peroxide) through elevated NAD+ levels mediated by NAPRT activity as revealed by siRNA-based knock-down of NAPRT) [Homo sapiens]; HeLa cell [Homo sapiens]; Hep-G2 cell (very low protein expression level (mouse polyclonal anti-human NAPRT antibody) and enzymatic activity (TLC)) [Homo sapiens]; HL-60 cell [Homo sapiens]; kidney [Mus musculus]; kidney (1.9 kb mRNA detected by Northern blot analysis) [Mus musculus]; kidney (detected by Western blot using mouse polyclonal anti-human NAPRT antibody, robust endogenous activity) [Rattus norvegicus]; liver [Mus musculus]; liver (1.9 kb mRNA detected by Northern blot analysis) [Mus musculus]; liver (detected by Western blot using mouse polyclonal anti-human NAPRT antibody, robust endogenous activity) [Rattus norvegicus]; protein not detectable in small intestine [Rattus norvegicus]; small intestine [Mus musculus]; small intestine (1.9 kb mRNA detected by Northern blot analysis) [Mus musculus]; spleen (low endogenous activity) [Rattus norvegicus]
Subunits: x * 54000 [Homo sapiens]; x * 59800, calculated from sequence [Homo sapiens]; homodimer (2 * 55000, non-denaturing polyacrylamide gel electrophoresis of purified recombinant NAPRT in active state) [Homo sapiens]
Molecular weight: 51000 Da (endogenous NAPRT detected in Western blot using mouse polyclonal anti-human NAPRT antibody) [Homo sapiens, Rattus norvegicus]; 52000 Da (overexpressed, His-tagged NAPRT in Hep-G2 cells detected in Western blot using mouse polyclonal anti-human NAPRT antibody) [Homo sapiens]; 54000 Da (purified recombinant NAPRT) [Homo sapiens]; 55000 Da (2 * 55000, non-denaturing polyacrylamide gel electrophoresis of purified recombinant NAPRT in active state) [Homo sapiens]; 59800 Da (calculated from the deduced protein sequence) [Homo sapiens]; 110000 Da (non-denaturing polyacrylamide gel electrophoresis of purified recombinant NAPRT in active state as controlled by applying gel slice to TLC-based activity assay with 50 microM nicotinic acid + 0.3 mM PRPP, 3 h, 37°C) [Homo sapiens]
Cloning: cDNA fragment (as probe for Northern blot analysis) reverse transcribed from tissue total RNA using sense primer 5-GTG AGG TGA ATG TCA TTG GC-3 and antisense primer 5-ACA GTG CGA CCG GAT ACA CT-3 [Mus musculus]; expression in Escherichia coli as His6-tagged protein [Homo sapiens]; in pET22b and pET15b for expression in Escherichia coli BL21 (DE3) as fusion protein with C-terminal or N-terminal hexa-His-tag, respectively, in pcDNA3His(6) for expression in eukaryotic cell culture, specific siRNAs against nt829-1634 and nt445-935 for transfection into HEK-293 cells [Homo sapiens]
Purification: nickel chelate His-bind resin after bacterial expression [Homo sapiens]
Names used: NA phosphoribosyltransferase [Mus musculus, Homo sapiens, Rattus norvegicus]; NAPRT [Mus musculus, Homo sapiens, Rattus norvegicus]; nicotinic acid phosphoribosyltransferase [Mus musculus, Homo sapiens, Rattus norvegicus]

Ashihara, H.; Stasolla, C.; Yin, Y.; Loukanina, N.; Thorpe, T.A. De novo and salvage biosynthetic pathways of pyridine nucleotides and nicotinic acid conjugates in cultured plant cells (2005), Plant Sci., 169, 107-114.
Organisms: Catharanthus roseus, Picea glauca
Natural substrates and products: nicotinate + 5-phospho-alpha-D-ribose 1-diphosphate + ATP + H2O -> beta-nicotinate D-ribonucleotide + diphosphate + ADP + phosphate [Catharanthus roseus, Picea glauca]
Source tissue: cell suspension culture [Picea glauca]
Names used: NAPRT [Catharanthus roseus, Picea glauca]; nicotinate phosphoribosyltransferases [Catharanthus roseus, Picea glauca]

Galassi, L.; Di Stefano, M.; Brunetti, L.; Orsomando, G.; Amici, A.; Ruggieri, S.; Magni, G. Characterization of human nicotinate phosphoribosyltransferase: Kinetic studies, structure prediction and functional analysis by site-directed mutagenesis (2012), Biochimie, 94, 300-309.
Organisms: Homo sapiens
Protein: NAPRT (Q6XQN6)
Substrates and products: nicotinate + 5-phospho-alpha-D-ribose 1-diphosphate + ATP + H2O -> beta-nicotinate D-ribonucleotide + diphosphate + ADP + phosphate
Metals and ions: Mg2+
Activators (+): ATP (at low substrate saturation (below 0,1 mM))
Inhibitors (-): acetyl-CoA (at 1 mM 40% inhibition of activity (concentrations of substrates 1 mM)); ATP (at high substrate saturation); CoA (at 1 mM 70% inhibition of activity (concentrations of substrates 1 mM)); D-fructose 1,6-bisphosphate (at 1 mM 36% inhibition of activity (concentrations of substrates 1 mM)); glutaryl-CoA (at 1 mM 42% inhibition of activity (concentrations of substrates 1 mM)); glyceraldehyde 3-phosphate (at 1 mM 27% inhibition of activity (concentrations of substrates 1 mM)); phosphoenolpyruvate (at 1 mM 33% inhibition of activity (concentrations of substrates 1 mM)); succinyl-CoA (at 1 mM 53% inhibition of activity (concentrations of substrates 1 mM))
IC50: 0.85 mM for CoA (pH 7.5, 37°C)
KM: 0.0221 mM for 5-phospho-alpha-D-ribose 1-diphosphate (pH 7.5, 37°C); 0.0273 mM for nicotinate (in the presence of phosphate, pH 7.5, 37°C); 0.0382 mM for 5-phospho-alpha-D-ribose 1-diphosphate (in the presence of phosphate, pH 7.5, 37°C); 0.0443 mM for nicotinate (pH 7.5, 37°C)
kcat: 0.01 s-1 for 5-phospho-alpha-D-ribose 1-diphosphate (pH 7.5, 37°C); 0.012 s-1 for nicotinate (pH 7.5, 37°C); 0.25 s-1 for nicotinate (in the presence of phosphate, pH 7.5, 37°C); 0.36 s-1 for 5-phospho-alpha-D-ribose 1-diphosphate (in the presence of phosphate, pH 7.5, 37°C)
kcat/KM: 0.271 mM-1 s-1 for nicotinate (pH 7.5, 37°C); 0.452 mM-1 s-1 for 5-phospho-alpha-D-ribose 1-diphosphate (pH 7.5, 37°C); 9.16 mM-1 s-1 for nicotinate (in the presence of phosphate, pH 7.5, 37°C); 9.42 mM-1 s-1 for 5-phospho-alpha-D-ribose 1-diphosphate (in the presence of phosphate, pH 7.5, 37°C)
Variants: D19A (activity completely abolished); D288A (about 10% of wild type activity); G169A (about 40% of wild type activity); G209A (about 20% of wild type activity); G379A (activity completely abolished); H213A (about 50% of wild type activity); N357A (about 80% of wild type activity); R318A (activity strictly dependent on the presence of ATP); S381A (about 40% of wild type activity); T380A (about 50% of wild type activity); Y21A (activity strictly dependent on the presence of ATP)
Molecular weight: 87000 Da (gel filtration, predicted value of monomer: 59249 Da)
Cloning: His-tagged protein expressed in Escherichia coli BL21
Purification: immobilized metal ion affinity chromatography (Ni2+)
Names used: nicotinate phosphoribosyltransferase

Liang, L.; Liu, R.; Wang, G.; Gou, D.; Ma, J.; Chen, K.; Jiang, M.; Wei, P.; Ouyang, P. Regulation of NAD(H) pool and NADH/NAD(+) ratio by overexpression of nicotinic acid phosphoribosyltransferase for succinic acid production in Escherichia coli NZN111 (2012), Enzyme Microb. Technol., 51, 286-293.
Organisms: Escherichia coli
Protein: pncB (P18133)
Substrates and products: nicotinate + 5-phospho-alpha-D-ribose 1-diphosphate + ATP + H2O -> beta-nicotinate D-ribonucleotide + diphosphate + ADP + phosphate
Subunits: x * 46000, SDS-PAGE
Molecular weight: 46000 Da (x * 46000, SDS-PAGE)
Cloning: expressed in Escherichia coli NZN111
Names used: nicotinic acid phosphoribosyltransferase

Ma, J.; Gou, D.; Liang, L.; Liu, R.; Chen, X.; Zhang, C.; Zhang, J.; Chen, K.; Jiang, M. Enhancement of succinate production by metabolically engineered Escherichia coli with co-expression of nicotinic acid phosphoribosyltransferase and pyruvate carboxylase (2013), Appl. Microbiol. Biotechnol., 97, 6739-6747.
Organisms: Escherichia coli
Protein: pncB (P18133)
Natural substrates and products: nicotinate + 5-phospho-alpha-D-ribose 1-diphosphate + ATP + H2O -> beta-nicotinate D-ribonucleotide + diphosphate + ADP + phosphate
Cofactors: ATP
Specific activity: 0.7 µmol/min/mg (recombinant enzyme from Escherichia coli strain BA002, pH and temperature not specified in the publication); 1.01 µmol/min/mg (recombinant enzyme from Escherichia coli strain BA015, pH and temperature not specified in the publication); 10.54 µmol/min/mg (recombinant enzyme from Escherichia coli strain BA014, pH and temperature not specified in the publication); 18.74 µmol/min/mg (recombinant enzyme from Escherichia coli strain BA016, pH and temperature not specified in the publication)
Subunits: x * 45000, SDS-PAGE
Molecular weight: 45000 Da (x * 45000, SDS-PAGE)
Cloning: expressed in Escherichia coli strains BA002, BA014, BA015, and BA016
Names used: EC 2.4.2.11 (formerly); NAPRTase; nicotinic acid phosphoribosyltransferase; pncB

Liu, R.; Liang, L.; Wu, M.; Chen, K.; Jiang, M.; Ma, J.; Wei, P.; Ouyang, P. CO2 fixation for succinic acid production by engineered Escherichia coli co-expressing pyruvate carboxylase and nicotinic acid phosphoribosyltransferase (2013), Biochem. Eng. J., 79, 77-83.
Organisms: Escherichia coli
Natural substrates and products: nicotinate + 5-phospho-alpha-D-ribose 1-diphosphate + ATP + H2O -> beta-nicotinate D-ribonucleotide + diphosphate + ADP + phosphate
Cofactors: ATP
Specific activity: 0.7 µmol/min/mg (recombinant enzyme from Escherichia coli strain BA002, pH and temperature not specified in the publication); 1.01 µmol/min/mg (recombinant enzyme from Escherichia coli strain BA206, pH and temperature not specified in the publication); 10.54 µmol/min/mg (recombinant enzyme from Escherichia coli strain BA014, pH and temperature not specified in the publication); 12.24 µmol/min/mg (recombinant enzyme from Escherichia coli strain BA207, pH and temperature not specified in the publication)
Cloning: expressed in Escherichia coli strains BA002, BA014, BA026, and BA207
Names used: EC 2.4.2.11 (formerly); NAPRTase; nicotinic acid phosphoribosyltransferase; pncB

Jiang, M.; Chen, X.; Liang, L.; Liu, R.; Wan, Q.; Wu, M.; Zhang, H.; Ma, J.; Chen, K.; Ouyang, P. Co-expression of phosphoenolpyruvate carboxykinase and nicotinic acid phosphoribosyltransferase for succinate production in engineered Escherichia coli (2013), Enzyme Microb. Technol., 56, 8-14.
Organisms: Escherichia coli
Natural substrates and products: nicotinate + 5-phospho-alpha-D-ribose 1-diphosphate + ATP + H2O -> beta-nicotinate D-ribonucleotide + diphosphate + ADP + phosphate
Cofactors: ATP
Specific activity: 0.08 µmol/min/mg (recombinant enzyme from Escherichia coli strain BA203, pH and temperature not specified in the publication); 0.74 µmol/min/mg (recombinant enzyme from Escherichia coli strain BA204, pH and temperature not specified in the publication); 17.31 µmol/min/mg (recombinant enzyme from Escherichia coli strain BA206, pH and temperature not specified in the publication); 23.72 µmol/min/mg (recombinant enzyme from Escherichia coli strain BA207, pH and temperature not specified in the publication)
Cloning: expressed in Escherichia coli strains BA203, BA204, BA206, and BA209
Names used: NAPRTase; nicotinic acid phosphoribosyltransferase; pncB

Piacente, F.; Caffa, I.; Ravera, S.; Sociali, G.; Passalacqua, M.; Vellone, V.G.; Becherini, P.; Reverberi, D.; Monacelli, F.; Ballestrero, A.; Odetti, P.; Cagnetta, A.; Cea, M.; Nahimana, A.; Duchosal, M.; Bruzzone, S.; Nencioni, A. Nicotinic acid phosphoribosyltransferase regulates cancer cell metabolism, susceptibility to NAMPT inhibitors, and DNA repair (2017), Cancer Res., 77, 3857-3869 .
Organisms: Homo sapiens
Protein: NAPRT (Q6XQN6)
Inhibitors (-): 2-hydroxynicotinic acid
Function: physiological function (both NAPRT and nicotinamide phosphoribosyltransferase NAMPT increase intracellular NAD+ levels. NAPRT silencing reduces energy status, protein synthesis, and cell size in ovarian and pancreatic cancer cells. NAPRT silencing sensitizes cells to NAMPT inhibitors both in vitro and in vivo)
Source tissue: CAPAN-1 cell; fetal cell line (Phoenix cell); HEK-293T cell; MiaPaCa-2 cell; OVCAR-4 cell; OVCAR-5 cell; OVCAR-8 cell
Application: medicine (NAPRT is amplified and overexpressed in a subset of common types of cancer, including ovarian cancer, where NAPRT expression correlates with a BRCAness gene expression signature. Both NAPRT and nicotinamide phosphoribosyltransferase NAMPT increase intracellular NAD+ levels. NAPRT silencing reduces energy status, protein synthesis, and cell size in ovarian and pancreatic cancer cells. NAPRT silencing sensitizes cells to NAMPT inhibitors both in vitro and in vivo. Reducing NAPRT levels in a BRCA2-deficient cancer cell line exacerbates DNA damage in response to chemotherapeutics)
Names used: NAPRT

Amici, A.; Grolla, A.A.; Del Grosso, E.; Bellini, R.; Bianchi, M.; Travelli, C.; Garavaglia, S.; Sorci, L.; Raffaelli, N.; Ruggieri, S.; Genazzani, A.A.; Orsomando, G. Synthesis and degradation of adenosine 5-tetraphosphate by nicotinamide and nicotinate phosphoribosyltransferases (2017), Cell Chem. Biol., 24, 553-564 .
Organisms: Homo sapiens
Substrates and products: enzyme is able to generate adenosine 5'-tetraphosphate using substrate ATP and product phosphate, reaction of EC 3.6.1.14. Accompanying a typically irreversible hydrolysis of ATP to ADP and phosphate, is a fully reversible phosphate transfer reaction between ATP and adenosine 5'-tetraphosphate
Variants: H213A (mutant is unable to generate adenosine 5'-tetraphosphate)

Marletta, A.S.; Massarotti, A.; Orsomando, G.; Magni, G.; Rizzi, M.; Garavaglia, S. Crystal structure of human nicotinic acid phosphoribosyltransferase (2015), FEBS open bio, 5, 419-428 .
Organisms: Homo sapiens
Protein: NAPRT (Q6XQN6)
Inhibitors (-): not inhibitory: FK866. NaPRTase acks a tunnel that, in nicotinamide phosphoribosiltransferase EC 2.4.2.12, represents the binding site of inhibitor FK866
Subunits: x * 58000, calculated
Crystal structure: by molecular replacement at a resolution of 2.9 A, in its ligand-free form. The enzyme consists of two domains and functions as a dimer with the active site located at the interface of the monomers. NaPRTase acks a tunnel that, in nicotinamide phosphoribosyltransferase EC 2.4.2.12, represents the binding site of inhibitor FK866
Names used: NAPRT; NAPRTase

Duarte-Pereira, S.; Pereira-Castro, I.; Silva, S.S.; Correia, M.G.; Neto, C.; da Costa, L.T.; Amorim, A.; Silva, R.M. Extensive regulation of nicotinate phosphoribosyltransferase (NAPRT) expression in human tissues and tumors (2016), Oncotarget, 7, 1973-1983 .
Organisms: Homo sapiens
Expression: presence of more than one NAPRT transcript in most tissues, all with identical 3' end sequence. Some NAPRT transcripts appear to be tissuespecific. Brain shows the highest number of alternative transcripts. Several modulators of the NAPRT gene expression are involved, i.e. mutations in transcription factor binding sites, promoter methylation and alternative splicing
Source tissue: A-549 cell (weak expression); C-643 cell (weak expression); Caki-2 cell (weak expression); HEK-293 cell (weak expression); gene is ubiquitously expressed at the mRNA level in all normal human tissues tested. No expression MKN-28 cell

Wu, L.; Ren, D.; Hu, S.; Li, G.; Dong, G.; Jiang, L.; Hu, X.; Ye, W.; Cui, Y.; Zhu, L.; Hu, J.; Zhang, G.; Gao, Z.; Zeng, D.; Qian, Q.; Guo, L. Down-regulation of a nicotinate phosphoribosyltransferase gene, OsNaPRT1, leads to withered leaf tips (2016), Plant Physiol., 171, 1085-1098 .
Organisms: Oryza sativa Japonica Group
Protein: Os03g0837300 (Q851M0)
Variants: P21L (mutation identified in a strain with early leaf sensescence, mutation causes the expression of the gene at the transcriptional level to decline by 40% in fully expanded leaves. Leaf nicotinate and nicotinamide contents are elevated, while NAD levels are reduced. Leaf tissue of P21L exhibits significant DNA fragmentation and H2O2 accumulation, along with up-regulation of genes associated with senescence. The mutant also shows reduced expression of SIR2-like genes SRT1 and SRT2 and increased acetylation of histone H3K9)
Names used: LOC_Os03g62110; NaPRT1